Richards2016 - Genome-scale metabolic reconstruction of Methanococcus maripaludis (iMR539) (BioModels BIOMD0000001099): Reactions with no subsystem
Organism: Methanococcus maripaludis
35 reactions and 27 genes.

1. R-Tartrate hydro-lyase (rxn00245[c0]), EC 4.2.1.32, 4.2.1.81
   Tartrate -> H2O + Oxaloacetate  (cytosol)
   Genes: MMP1548 or MMP0130

2. Malonyl-CoA:pyruvate carboxyltransferase (rxn00258[c0]), EC 2.1.3.1
   Acetyl-CoA + Oxaloacetate -> Pyruvate + Malonyl-CoA  (cytosol)

3. isochorismate:2-oxoglutarate:cyclodienyltransferase(decarboxylating, (rxn04675[c0]), EC 2.5.1.64, 4.1.1.71, 4.1.3.-
   CO2 + Pyruvate + SHCHC -> H+ + 2-Oxoglutarate + Isochorismate  (cytosol)

4. dTDP-4-amino-4,6-dideoxy-D-glucose:2-oxoglutarate aminotransferase (rxn01999[c0]), EC 2.6.1.33
   2-Oxoglutarate + dTDP-4-amino-4,6-dideoxy-D-glucose <-> L-Glutamate + dTDP-4-oxo-6-deoxy-D-glucose  (cytosol)
   Genes: MMP0351

5. LL-2,6-diaminoheptanedioate:2-Oxoglutarate aminotransferase (rxn07741[c0]), EC 4.2.1.-
   H+ + H2O + L-Glutamate + tetrahydrodipicolinate <-> 2-Oxoglutarate + LL-2,6-Diaminopimelate  (cytosol)
   Genes: MMP1527

6. Citramalate_synthase (rxn05109[c0]), EC 2.3.3.-, 2.3.1.182
   Acetyl-CoA + H2O + Pyruvate -> H+ + CoA + Citramalate  (cytosol)
   Genes: MMP1018

7. (R)-2-Methylmalate hydro-lyase (rxn02749[c0]), EC 4.2.1.35
   Citramalate <-> H2O + Citraconate  (cytosol)
   Genes: MMP1149

8. Isopropylmalate_isomerase (rxn02751[c0])
   2 H+ + H2O + Citraconate <-> H2 + D-erythro-3-Methylmalate  (cytosol)
   Genes: MMP1480

9. Methylmalate_dehydrogenase (rxn00735[c0]), EC 1.1.1.85
   NAD + H2 + D-erythro-3-Methylmalate <-> 2 H+ + CO2 + NADH + 2-Oxobutyrate  (cytosol)
   Genes: MMP0539

10. 2-aceto-2-hydroxybutanoate synthase (rxn08043[c0]), EC 4.1.3.18
   H+ + Pyruvate + 2-Oxobutyrate -> CO2 + 2-Aceto-2-hydroxybutanoate  (cytosol)
   Genes: MMP0650 or MMP0651

11. ketol-acid reductoisomerase (2-Acetolactate) (rxn08764[c0]), EC 1.1.1.86
   H+ + NADPH + 2-Aceto-2-hydroxybutanoate <-> NADP + 2,3-Dihydroxy-3-methylvalerate  (cytosol)
   Genes: MMP0654

12. Carbon monoxide dehydrogenase (CODH)
   3 H+ + CO2 + Reducedferredoxin <-> H2O + Oxidizedferredoxin + 0.5 H2 + CO  (cytosol)
   Genes: MMP0979 and MMP0980 and MMP0981 and MMP0982 and MMP0983 and MMP0984 and MMP0985

13. Acetyl-CoA synthase (ACS), EC 6.2.1.1
   CoA + 5-Methyl-H4MPT + 0.5 H2 + CO <-> H+ + Acetyl-CoA + H4MPT  (cytosol)
   Genes: MMP0979 and MMP0980 and MMP0981 and MMP0982 and MMP0983 and MMP0984 and MMP0985

14. b-ketoacyl synthetase (n-C14:0) (rxn05744[c0]), EC 2.3.1.41
   17 H+ + Acetyl-CoA + 12 NADPH + 6 Malonyl-CoA -> 6 CO2 + 7 CoA + 5 H2O + 12 NADP + Myristic acid  (cytosol)

15. fatty acid synthase (n-C16:0) (rxn09433[c0]), EC 2.3.1.85
   3 H+ + 2 NADPH + Myristic acid + Malonyl-CoA -> CO2 + CoA + H2O + 2 NADP + Palmitate  (cytosol)

16. fatty acid synthase (n-C18:0) (rxn09429[c0]), EC 2.3.1.85
   3 H+ + 2 NADPH + Palmitate + Malonyl-CoA -> CO2 + CoA + H2O + 2 NADP + ocdca  (cytosol)

17. acyl-[acyl-carrier-protein] synthetase  (n-C18:0) (rxn08019[c0]), EC 6.2.1.20
   H+ + ATP + ocdca + ACP -> PPi + AMP + Octadecanoyl-ACP  (cytosol)

18. C180SN (rxn10954[c0])
   7 CO2 + 8 H2O + 16 NADP + 7 ACP + Octadecanoyl-ACP -> 23 H+ + 16 NADPH + 7 Malonyl-acyl-carrierprotein- + Acetoacetyl-ACP  (cytosol)

19. beta-ketoacyl-ACP synthase (2) (rxn08766[c0]), EC 2.3.1.180
   CO2 + CoA + Acetoacetyl-ACP -> H+ + Acetyl-CoA + Malonyl-acyl-carrierprotein-  (cytosol)
   Genes: MMP1211

20. Dihydromethanopterin reductase (rxn02430[c0]), EC 1.5.1.47
   H+ + NADPH + 7,8-Dihydromethanopterin <-> NADP + H4MPT  (cytosol)

21. (S)-Malate:NADP+ oxidoreductase (rxn00249[c0]), EC 1.1.1.82
   H+ + NADPH + Oxaloacetate -> NADP + L-Malate  (cytosol)
   Genes: MMP0645

22. 2-Oxo-4-methyl-3-carboxypentanoate decarboxylation (rxn01208[c0])
   H+ + 2-isopropyl-3-oxosuccinate -> CO2 + 4MOP  (cytosol)

23. Hexaprenyl-pyrophosphate-synthase (rxn13477[c0]), EC 2.5.1.83
   3 PPi + all-trans-Hexaprenyl diphosphate -> 3 Isopentenyldiphosphate + Farnesyldiphosphate  (cytosol)

24. (S)-3-methyl-2-oxopentanoate:NAD+ 2-oxidoreductase (rxn02269[c0]), EC 1.2.1.25
   CoA + NAD + 3MOP -> CO2 + NADH + 2-Methylbutyryl-CoA  (cytosol)
   Genes: MMP1259

25. ATP:nucleoside-phosphate phosphotransferase (rxn00119[c0]), EC 2.7.4.4, 2.7.4.14, 2.7.4.22, 2.7.4.-
   ATP + UMP -> ADP + UDP  (cytosol)
   Genes: MMP0385

26. 5'-Inosinate phosphoribohydrolase (rxn00833[c0]), EC 3.2.2.12
   ribose-5-phosphate + HYXN -> H2O + IMP  (cytosol)

27. 2,3-diketo-5-methylthio-1-phosphopentane degradation reaction (rxn08349[c0])
   3 H2O + 2 NAD + 2,3-diketo5-methylthio-1-phosphopentane -> 5 H+ + Phosphate + Formate + 2 NADH + 4-methylthio 2-oxobutyrate  (cytosol)

28. rxn05023 (rxn05023[c0]), EC 3.1.2.-
   H2O + 1,4-Dihydroxy-2-naphthoyl-CoA -> H+ + CoA + 1-4-Dihydroxy-2-naphthoate  (cytosol)

29. L-Serine hydro-lyase (adding homocysteine) (rxn05909[c0]), EC 4.2.1.22
   H2S + L-Serine -> H2O + L-Cysteine  (cytosol)

30. Thiol:fumarate reductase (Tfr)
   Fumarate + CoM + HTP -> Succinate + CoM-S-S-CoB  (cytosol)
   Genes: MMP1277 and MMP1067

31. F420:NADP oxidoreductase (FNO)
   NADP + Reduced coenzyme F420 <-> H+ + NADPH + Coenzyme F420  (cytosol)
   Genes: MMP1550

32. UDP-N-acetyl-D-mannosamine:NAD+ 1-oxidoreductase (rxn02377[c0]), EC 1.1.1.-
   H2O + 2 NAD + UDP-N-acetyl-D-mannosamine <-> 3 H+ + 2 NADH + UDP-N-acetyl-D-mannosaminouronate  (cytosol)
   Genes: MMP0706

33. Pyruvaldehyde:NAD+ oxidoreductase (rxn00149[c0]), EC 1.2.1.22, 1.2.1.23
   H2O + NAD + 2-Oxopropanal -> 2 H+ + NADH + Pyruvate  (cytosol)

34. Pyruvaldehyde:NADP+ oxidoreductase (rxn00150[c0]), EC 1.2.1.49
   H2O + NADP + 2-Oxopropanal -> 2 H+ + NADPH + Pyruvate  (cytosol)

35. dCMP aminohydrolase (rxn01217[c0]), EC 3.5.4.12
   H+ + H2O + dCMP -> NH3 + dUMP  (cytosol)
   Genes: MMP1426

Genes: MMP1548, MMP0130, MMP0351, MMP1211, MMP1259, MMP0385, MMP1527, MMP1018, MMP1149, MMP1480, MMP0539, MMP0650, MMP0651, MMP0654, MMP0645, MMP1277, MMP1067, MMP0979, MMP0980, MMP0981, MMP0982, MMP0983, MMP0984, MMP0985, MMP1550, MMP0706, MMP1426